Reaction: 2-dehydro-3-deoxy-D-arabinonate = 2,5-dioxopentanoate + H2O
Mass and charge balanced.

The same reaction in each source database:
- KEGG: 2-Dehydro-3-deoxy-D-xylonate <=> 2,5-Dioxopentanoate + H2O
- MetaCyc: 2-dehydro-3-deoxy-D-pentonate => 2,5-dioxopentanoate + H2O
- Rhea: 2-dehydro-3-deoxy-D-arabinonate = 2,5-dioxopentanoate + H2O
- ModelSEED: 2-Dehydro-3-deoxy-L-pentonate = H2O + 2,5-Dioxopentanoate
- ModelSEED: 2-Dehydro-3-deoxy-D-xylonate = H2O + 2,5-Dioxopentanoate

Names: 2-dehydro-3-deoxy-D-arabinonate hydro-lyase (2,5-dioxopentanoate-forming); 2-Dehydro-3-deoxy-L-arabinonate hydro-lyase; R02278; R09186; 2-dehydro-3-deoxy-D-arabinonate dehydratase; 2-dehydro-3-deoxy-L-arabinonate dehydratase
EC numbers: 4.2.1.-; 4.2.1.141 (2-dehydro-3-deoxy-D-arabinonate dehydratase); 4.2.1.43 (2-dehydro-3-deoxy-L-arabinonate dehydratase)
Source identifiers: KEGG R09186, MetaCyc RXN-8777, Rhea 35807, ModelSEED rxn01633, ModelSEED rxn16048
MetaNetX MNXR147604
